BIRC8
Organism: Homo sapiens
Modification: cleavage
Protein name: Baculoviral IAP repeat-containing protein 8

Substrates and sites (the sources may list a subunit or partner of the modifying enzyme):
1. CASP9: Asp315 [HPRD; PMID 11390657]